SHANK3 (SH3 and multiple ankyrin repeat domains 3)
Signalling relations curated in SPIKE. Organism: Homo sapiens.

Interacts with: FYN [PMID 17474147]; PIK3R1 [PMID 17474147]; SRC [PMID 17474147]; ABL1 [PMID 17474147]; SLK [PMID 17474147]; GRB2 [PMID 17474147]; PLCG1 [PMID 17474147]; AHSA1 [PMID 17474147]; CRK [PMID 17474147]; MTTP [PMID 17474147]; NCOA1 [PMID 17474147]; NCK1 [PMID 17474147]